EC 1.2.1.3: aldehyde dehydrogenase (NAD+) (BRENDA) (part 6 of 9)

Stagos, D.; Chen, Y.; Cantore, M.; Jester, J.V.; Vasiliou, V. Corneal aldehyde dehydrogenases: multiple functions and novel nuclear localization (2010), Brain Res. Bull., 81, 211-218.
Organisms: Mus musculus, Oryctolagus cuniculus
Protein: Aldh2 (P47738), Aldh3a1 (Q3UNF5), Aldh1b1 (Q9CZS1), Aldh7a1 (Q9DBF1) (Aldh2 (P47738): isoform ALDH2; Aldh3a1 (Q3UNF5): isoform ALDH3A1; Aldh1b1 (Q9CZS1): isoform ALDH1B1; Aldh7a1 (Q9DBF1): isoform ALDH7A1) [Mus musculus]
Natural substrates and products: 4-hydroxy-2-nonenal + NAD+ + H2O -> 4-hydroxynon-2-enoate + NADH + H+ [Oryctolagus cuniculus]; 4-hydroxy-2-nonenal + NAD+ + H2O -> 4-hydroxynon-2-enoic acid + NADH [Mus musculus]; 4-hydroxy-2-nonenal + NAD+ + H2O -> 4-hydroxynon-2-enoic acid + NADH (poor substrate of isoform ALDH3A1) [Mus musculus]; malondialdehyde + NAD+ + H2O -> ? [Mus musculus]; malondialdehyde + NAD+ + H2O -> ? (poor substrate of isoform ALDH3A1) [Oryctolagus cuniculus]
Cofactors: NAD+ [Oryctolagus cuniculus, Mus musculus]
Function: malfunction (decreased ALDH3A1 activity is associated with pathologic corneas (cataract development)) [Oryctolagus cuniculus, Mus musculus]; metabolism (isoform ALDH3A1 may exhibit antioxidant activity indirectly by producing NADH during metabolism) [Oryctolagus cuniculus, Mus musculus]; physiological function (isoform ALDH1A1 plays a protective role against ultraviolet radiation-induced oxidative damage to ocular tissues) [Mus musculus]; physiological function (isoform ALDH3A1 plays a protective role against ultraviolet radiation-induced oxidative damage to ocular tissues. The nuclear presence of isoform ALDH3A1 may be involved in cell cycle regulation) [Mus musculus]; physiological function (isoforms ALDH3A1 plays a protective role against ultraviolet radiation-induced oxidative damage to ocular tissues. The nuclear presence of isoform ALDH3A1 may be involved in cell cycle regulation) [Oryctolagus cuniculus]
Expression: up-regulated (isoform ALDH3A1 protein and mRNA levels increase substantially in mouse cornea by postnatal day 14) [Oryctolagus cuniculus, Mus musculus]
Localisation: cytoplasm [Mus musculus]; cytoplasm (isoform ALDH3A1) [Oryctolagus cuniculus]; nucleus [Mus musculus]; nucleus (isoform ALDH3A1) [Oryctolagus cuniculus]
Source tissue: cornea [Mus musculus]; keratocyte [Oryctolagus cuniculus]; lens [Mus musculus]; TRK-43 cell [Oryctolagus cuniculus]
Subunits: homodimer (isoform ALDH3A1) [Oryctolagus cuniculus, Mus musculus]; homotetramer (isoform ALDH1B1) [Mus musculus]
Names used: Aldh1b1 (isoform, formerly known as ALDHx or ALDH5) [Mus musculus]; ALDH2 (isoform) [Mus musculus]; ALDH3A1 (isoform) [Oryctolagus cuniculus, Mus musculus]; Aldh7a1 (isoform) [Mus musculus]

Soloveva, A.G.; Zimin, Y.V.; Razmakhov, A.M. Kinetic parameters of liver aldehyde dehydrogenase in rats with cold injury (2009), Bull. Exp. Biol. Med., 148, 191-192.
Organisms: Rattus norvegicus
Natural substrates and products: formaldehyde + NAD+ + H2O -> formate + NADH
Substrates and products: acetaldehyde + NAD+ + H2O -> acetate + NADH + H+
Cofactors: NAD+
Expression: down-regulated (cold injury (dry ice, -63°) is followed by a significant decrease in specific activity of ALDH in rat liver mitochondria (by 24% compared to intact animals)); ALDH activity in the cytoplasmic fraction of the liver remains practically unchanged during cold injury (dry ice, -63°)
Localisation: cytoplasm; mitochondrion (highest activity in mitochondria)
Source tissue: liver
Subunits: tetramer
Names used: ALDH

Chen, C.H.; Sun, L.; Mochly-Rosen, D. Mitochondrial aldehyde dehydrogenase and cardiac diseases (2010), Cardiovasc. Res., 88, 51-57.
Organisms: Homo sapiens
Natural substrates and products: acetaldehyde + NAD+ + H2O -> acetate + NADH + H+; ALDH2 is a direct downstream substrate of epsilon protein kinase C
Cofactors: NAD+
Activators (+): Alda-1 (Alda-1 increases the affinity of ALDH2 for NAD+ which results in increased ALDH2 activity)
Inhibitors (-): 4-hydroxy-2-nonenal (4-hydroxy-2-nonenal completely inactivates ALDH2 activity in vitro at 100 mM); nitroglycerin (ALDH2 dehydrogenase activity is inhibited by about 50% by large doses of nitroglycerin)
Function: malfunction (the loss of ALDH2 enzyme activity leads to increased mitochondrial oxidative stress in aortic endothelia by three pro-oxidant stimuli, nitroglycerin, doxorubicin, and acetaldehyde); physiological function (ALDH2 reduces cardiac damage caused by ischaemia insult. ALDH2 protects the heart from aldehyde toxicity and is able to elicit signalling events that can protect against myocardial damages caused by acute ethanol toxicity)
Source tissue: heart; myocardium
Variants: E487K (the mutation results in disruption of the co-enzyme NAD+ binding and reduced catalytic activity of ALDH2 (1-5% of wild type ALDH activity))
Subunits: homotetramer
Cloning: expressed in Mus musculus
Names used: ALDH2

Allen, E.M.; Anderson, D.G.; Florang, V.R.; Khanna, M.; Hurley, T.D.; Doorn, J.A. Relative inhibitory potency of molinate and metabolites with aldehyde dehydrogenase 2: implications for the mechanism of enzyme inhibition (2010), Chem. Res. Toxicol., 23, 1843-1850.
Organisms: Homo sapiens
Substrates and products: propionaldehyde + NAD+ + H2O -> propionate + NADH
Cofactors: NAD+
Inhibitors (-): molinate (irreversible inhibition of ALDH2); molinate sulfoxide (i.e. S-ethyl-hexahydro-1H-azepine-1-carbothioate sulfoxide, irreversible inhibition of ALDH2)
Specific activity: 0.375 µmol/min/mg (recombinant enzyme, using propionaldehyde as the substrate, in 50 mM sodium phosphate buffer, pH 7.4, at 37°C)
Variants: C302S (no reactivity is observed for either molinate or molinate sulfone with the C302S mutant)
Names used: aldehyde dehydrogenase 2; ALDH2

Hu, Y.; Willett, K.L.; Khan, I.A.; Scheffler, B.E.; Dasmahapatra, A.K. Ethanol disrupts chondrification of the neurocranial cartilages in medaka embryos without affecting aldehyde dehydrogenase 1A2 (Aldh1A2) promoter methylation (2009), Comp. Biochem. Physiol. C, 150, 495-502.
Organisms: Oryzias latipes
Protein: Japanese medaka
Natural substrates and products: acetaldehyde + NAD+ + H2O -> acetate + NADH + H+; retinol + NAD+ + H2O -> retinoic acid + NADH + H+
Cofactors: NAD+
Expression: down-regulated (the Aldh1A2 promoter gene is ethanol sensitive during the early phase of embryogenesis)
Source tissue: embryo
Names used: ALDH; Aldh1a2 (previously known as retinaldehyde dehydrogenase 2)

Stagos, D.; Chen, Y.; Brocker, C.; Donald, E.; Jackson, B.C.; Orlicky, D.J.; Thompson, D.C.; Vasiliou, V. Aldehyde dehydrogenase 1B1: molecular cloning and characterization of a novel mitochondrial acetaldehyde-metabolizing enzyme (2010), Drug Metab. Dispos., 38, 1679-1687.
Organisms: Homo sapiens
Substrates and products: 4-hydroxy-2-nonenal + NAD+ + H2O -> 4-hydroxy-2-nonenoate + NADH + H+ (low affinity for substrate binding and poor catalytic efficiency); acetaldehyde + NAD+ + H2O -> acetate + NADH + H+; benzaldehyde + NAD+ + H2O -> benzoate + NADH + H+; hexanal + NAD+ + H2O -> hexanoate + NADH + H+; malondialdehyde + NAD+ + H2O -> ? (low affinity for substrate binding and poor catalytic efficiency); no activity with NADP+ and unsaturated aldehydes like trans-2-hexenal, trans-2-nonenal, and trans-2 dodecenal; the enzyme shows esterase activity with 4-nitrophenyl acetate; n-nonanal + NAD+ + H2O -> n-nonanoate + NADH + H+; propionaldehyde + NAD+ + H2O -> propionate + NADH
Cofactors: NAD+ (isoform ALDH1B1 has an exclusive preference for NAD+ as the cofactor, no catalytic activity occurs when NADP+ is used)
Inhibitors (-): Disulfiram (at higher concentrations of propionaldehyde (0.5 and 1 mM), ALDH1B1 activity is inhibited by disulfiram, with the extent of inhibition being about 40% at 0.01 mM disulfiram); at the lowest concentration of substrate tested (propionaldehyde 0.1 mM), ALDH1B1 is not affected by disulfiram
KM: 0.0004 mM for hexanal (at 25°C, pH not specified in the publication); 0.0008 mM for n-nonanal (at 25°C, pH not specified in the publication); 0.0036 mM for NAD+ (at 25°C, pH not specified in the publication); 0.014 mM for propionaldehyde (at 25°C, pH not specified in the publication); 0.05 mM for benzaldehyde (at 25°C, pH not specified in the publication); 0.055 mM for acetaldehyde (at 25°C, pH not specified in the publication); 0.466 mM for malondialdehyde (at 25°C, pH not specified in the publication); 3.383 mM for 4-hydroxy-2-nonenal (at 25°C, pH not specified in the publication)
Localisation: cytoplasm; mitochondrion
Source tissue: liver; pancreas
Variants: E487K (the mutation results in poor binding affinity to cofactor NAD+ and about 90% loss of enzyme activity)
Molecular weight: 50000 Da (recombinant enzyme, SDS-PAGE)
Cloning: expressed in in Sf9 insect cells and in Mus musculus (highest human ALDH1B1 mRNA expression is detected in liver and part of the small intestine, moderate levels in the testis, distal colon, lung, heart, and duodenum and the lowest levels are found in the kidney and stomach)
Purification: 5'-AMP-Sepharose 4B affinity column chromatography, gel filtration
Names used: aldehyde dehydrogenase 1B1 (isoform); Aldh1b1 (isoform)

Zhang, X.J.; Chang, L.; Zhang, Y.M.; Deng, S.; Li, Y.J.; Peng, J. Comparing the role of glutathione-S-transferase and mitochondrial aldehyde dehydrogenase in nitroglycerin biotransformation and the correlation with calcitonin gene-related peptide (2009), Eur. J. Pharmacol., 617, 97-101.
Organisms: Rattus norvegicus
Inhibitors (-): cyanamide
Function: physiological function (ALDH-2 plays a major role in nitroglycerin biotransformation)
Localisation: mitochondrion
Names used: ALDH-2

Moon, K.H.; Lee, Y.M.; Song, B.J. Inhibition of hepatic mitochondrial aldehyde dehydrogenase by carbon tetrachloride through JNK-mediated phosphorylation (2010), Free Radic. Biol. Med., 48, 391-398.
Organisms: Rattus norvegicus
Protein: Aldh2 (P11884)
Substrates and products: propionaldehyde + NAD+ + H2O -> propionate + NADH + H+
Cofactors: NAD+
Inhibitors (-): c-Jun N-terminal protein kinase incubation with catalytically active JNK leads to significant inhibition of ALDH2 activity. CCl4 exposure activates JNK which translocates to mitochondria and phosphorylates ALDH2 contributing to inhibition of ALDH2 activity
Function: malfunction inhibition of ALDH2 leads to accumulation of cytotoxic 4-hydroxynonenal and malondialdehyde, which can cause cell death through activation of c-Jun N-terminal protein kinase and/or p38 kinase
Localisation: mitochondrion isoform ALDH2
Source tissue: hepatocyte
Post-translational modification: phosphoprotein CCl4 exposure activates JNK, which translocates to mitochondria and phosphorylates ALDH2
Names used: ALDH2 isoform

Wenzl, M.V.; Beretta, M.; Gorren, A.C.; Zeller, A.; Baral, P.K.; Gruber, K.; Russwurm, M.; Koesling, D.; Schmidt, K.; Mayer, B. Role of the general base Glu-268 in nitroglycerin bioactivation and superoxide formation by aldehyde dehydrogenase-2 (2009), J. Biol. Chem., 284, 19878-19886.
Organisms: Homo sapiens
Protein: ALDH2 (P05091)
Substrates and products: acetaldehyde + NAD+ + H2O -> acetate + NADH + H+; formaldehyde + NAD+ + H2O -> formate + NADH + H+; ALDH2 denitrates nitroglycerin to 1,2-glyceryl dinitrate and nitrite but also catalyzes reduction of nitroglycerin to NO. In addition to aldehyde oxidation, ALDH2 catalyzes ester hydrolysis. The esterase activity is stimulated by NAD+, but the cofactor is not essential for the reaction; the enzyme shows esterase activity with 4-nitrophenyl acetate
Cofactors: NAD+
Inhibitors (-): Chloral hydrate; nitroglycerin (complete inhibition at 0.05 mM nitroglycerin which can be reversed by the addition of 0.4 mM dithiothreitol)
Function: physiological function (ALDH2 plays an essential role in nitroglycerin bioactivation. ALDH2-catalyzed superoxide formation may essentially contribute to oxidative stress in nitroglycerin-exposed blood vessels)
Localisation: mitochondrion
Variants: C302S (the mutation leads to more than 90% loss of all enzyme activities (0.29% residual dehydrogenase activity at pH 9.0 and 0.32% residual dehydrogenase activity at pH 7.5 compared to the wild type enzyme)); E268Q (the mutant shows 1.39% residual dehydrogenase activity at pH 9.0 and 0.88% residual dehydrogenase activity at pH 7.5 compared to the wild type enzyme. The mutant exhibits virtually unaffected rates of nitroglycerin denitration despite low dehydrogenase and esterase activities. The mutant exhibits about 50% lower rates of superoxide formation than the wild type enzyme)
Subunits: homotetramer (4 * 54000)
Molecular weight: 54000 Da (4 * 54000)
Names used: aldehyde dehydrogenase-2; ALDH2

Brocker, C.; Lassen, N.; Estey, T.; Pappa, A.; Cantore, M.; Orlova, V.V.; Chavakis, T.; Kavanagh, K.L.; Oppermann, U.; Vasiliou, V. Aldehyde dehydrogenase 7A1 (ALDH7A1) is a novel enzyme involved in cellular defense against hyperosmotic stress (2010), J. Biol. Chem., 285, 18452-18463.
Organisms: Homo sapiens, Mus musculus
Substrates and products: 2-nonenal + NAD+ + H2O -> (E)-non-2-enoate + NADH + H+ [Homo sapiens]; alpha-aminoadipate semialdehyde + NAD+ + H2O -> alpha-aminoadipic acid + NADH + H+ [Homo sapiens]; benzaldehyde + NAD+ + H2O -> benzoate + NADH + H+ (low affinity for benzaldehyde) [Homo sapiens]; betaine aldehyde + NAD+ + H2O -> betaine + NADH + H+ [Homo sapiens]; glyceraldehyde + NAD+ + H2O -> glycerate + NADH + H+ [Homo sapiens]; hexanal + NAD+ + H2O -> hexanoate + NADH + H+ (high specificity) [Homo sapiens]; n-nonanal + NAD+ + H2O -> n-nonanoate + NADH + H+ (high specificity) [Homo sapiens]; octanal + NAD+ + H2O -> octanoate + NADH + H+ (high specificity) [Homo sapiens]; propanal + NAD+ + H2O -> propionate + NADH + H+ [Homo sapiens]
Cofactors: NAD+ [Mus musculus, Homo sapiens]
KM: 0.0053 mM for 2-nonenal (pH and temperature not specified in the publication) [Homo sapiens]; 0.0175 mM for octanal (pH and temperature not specified in the publication) [Homo sapiens]; 0.0285 mM for n-nonanal (pH and temperature not specified in the publication) [Homo sapiens]; 0.0391 mM for hexanal (pH and temperature not specified in the publication) [Homo sapiens]; 0.0411 mM for Betaine aldehyde (pH and temperature not specified in the publication) [Homo sapiens]; 0.169 mM for alpha-aminoadipate semialdehyde (pH and temperature not specified in the publication) [Homo sapiens]; 0.5302 mM for benzaldehyde (pH and temperature not specified in the publication) [Homo sapiens]; 0.6474 mM for propanal (pH and temperature not specified in the publication) [Homo sapiens]; 7.374 mM for glyceraldehyde (pH and temperature not specified in the publication) [Homo sapiens]
Function: malfunction (ALDH7A1 knockdown sensitizes human renal proximal tubular epithelial cells and CHO cells to hyperosmotic stress) [Homo sapiens]; physiological function (ALDH7A1 is involved in cellular defense against hyperosmotic stress) [Mus musculus, Homo sapiens]
Localisation: cytosol [Mus musculus]; mitochondrion [Mus musculus]; not detected in microsomes [Mus musculus]; nucleus [Mus musculus]
Source tissue: bladder [Mus musculus]; brain (highest ALDH7A1 expression) [Mus musculus]; colon [Mus musculus]; duodenum [Mus musculus]; eye [Mus musculus]; heart [Mus musculus]; ileum [Mus musculus]; jejunum [Mus musculus]; kidney (highest ALDH7A1 expression, ALDH7A1 in the kidney localizes to endothelial and podocyte cell nuclei) [Mus musculus]; liver (highest ALDH7A1 expression) [Mus musculus]; lung [Mus musculus]; pancreas (highest ALDH7A1 expression) [Mus musculus]; stomach [Mus musculus]; testis [Mus musculus]
Molecular weight: 55000 Da (MALDI-TOF mass spectrometry) [Homo sapiens]
Crystal structure: sitting drop vapor diffusion method, using 20% (w/v) polyethylene glycol 3350, 10% (v/v) ethylene glycol, 0.2 M NaBr, 0.1 M Bis-Tris propane (pH 6.6) [Homo sapiens]
Cloning: expressed in Sf9 insect cells, in CHO cells, in human renal proximal tubular epithelial (HK-2) cells, and in Escherichia coli BL21(DE3) cells [Homo sapiens]
Purification: Ni2+-Sepharose column chromatography and Superdex S200 gel filtration [Homo sapiens]
Names used: aldehyde dehydrogenase 7A1 [Mus musculus, Homo sapiens]; Aldh7a1 [Mus musculus, Homo sapiens]

Beretta, M.; Gorren, A.C.; Wenzl, M.V.; Weis, R.; Russwurm, M.; Koesling, D.; Schmidt, K.; Mayer, B. Characterization of the East Asian variant of aldehyde dehydrogenase-2: bioactivation of nitroglycerin and effects of Alda-1 (2010), J. Biol. Chem., 285, 943-952.
Organisms: Homo sapiens
Substrates and products: acetaldehyde + NAD+ + H2O -> acetate + NADH + H+; formaldehyde + NAD+ + H2O -> formate + NADH + H+; nitroglycerin + NAD+ + H2O -> 1,2-glyceryl dinitrate + NO + NADH + H+; propionaldehyde + NAD+ + H2O -> propionate + NADH + H+
Cofactors: NAD+
Activators (+): Alda-1 (i.e. N-(1,3-benzodioxol-5-ylmethyl)-2,6-dichlorobenzamide, 0.01 mM Alda-1 increases acetaldehyde oxidation by wild type ALDH2 and the Asian variant E487K approximately 1.5 and 6fold, respectively. Alda-1 stimulates established ALDH2 activities by improving NAD+ binding but does not improve the nitroglycerin binding affinity of the Asian variant E487K)
Inhibitors (-): Alda-1 (0.01 mM Alda-1 inhibits the apparent formaldehyde oxidation activity of the wild type enzyme by about 90%); NAD+ (pronounced inhibition occurs at above 5 mM); nitroglycerin (exposure of ALDH2 to nitroglycerin results in mechanism-based oxidative inactivation of the enzyme that is partially reversed by dithiothreitol)
Localisation: mitochondrion
Variants: E487K (the East Asian variant results in very low aldehyde dehydrogenase activity and catalyzes nitroglycerin denitration with about 7fold lower maximal rates than the wild type enzyme1)
Cloning: expressed in Escherichia coli BL21(DE3) cells
Names used: aldehyde dehydrogenase-2

Li, X.; Li, Y.; Wei, D.; Li, P.; Wang, L.; Feng, L. Characterization of a broad-range aldehyde dehydrogenase involved in alkane degradation in Geobacillus thermodenitrificans NG80-2 (2010), Microbiol. Res., 165, 706-712.
Organisms: Geobacillus thermodenitrificans, Geobacillus thermodenitrificans NG80-2
Substrates and products: 2-chlorobenzaldehyde + NAD+ + H2O -> 2-chlorobenzoate + NADH + H+ (28.35% activity compared to formaldehyde) [Geobacillus thermodenitrificans]; 2-phthalaldehyde + NAD+ + H2O -> phthalate + NADH + H+ (10.81% activity compared to formaldehyde) [Geobacillus thermodenitrificans]; acetaldehyde + NAD+ + H2O -> acetate + NADH + H+ (77.68% activity compared to formaldehyde) [Geobacillus thermodenitrificans, Geobacillus thermodenitrificans NG80-2]; benzaldehyde + NAD+ + H2O -> benzoate + NADH + H+ (72.38% activity compared to formaldehyde) [Geobacillus thermodenitrificans, Geobacillus thermodenitrificans NG80-2]; butyraldehyde + NAD+ + H2O -> butyrate + NADH + H+ (71.65% activity compared to formaldehyde) [Geobacillus thermodenitrificans, Geobacillus thermodenitrificans NG80-2]; decanaldehyde + NAD+ + H2O -> decanoate + NADH + H+ (50.3% activity compared to formaldehyde) [Geobacillus thermodenitrificans]; dodecanaldehyde + NAD+ + H2O -> dodecanoate + NADH + H+ (42.02% activity compared to formaldehyde) [Geobacillus thermodenitrificans]; eicosanoic aldehyde + NAD+ + H2O -> eicosanoate + NADH + H+ (8.79% activity compared to formaldehyde) [Geobacillus thermodenitrificans]; formaldehyde + NAD+ + H2O -> formate + NADH + H+ (100% activity) [Geobacillus thermodenitrificans]; hexadecanal + NAD+ + H2O -> hexadecanoate + NADH + H+ (15.77% activity compared to formaldehyde) [Geobacillus thermodenitrificans]; hexaldehyde + NAD+ + H2O -> hexanoate + NADH + H+ (76.21% activity compared to formaldehyde) [Geobacillus thermodenitrificans]; no activity towards NADP+, tetracosaldehyde, 2-hydroxylbenzaldehyde, ethanol, hexadecanol, acetate, and hexadecanoic acid [Geobacillus thermodenitrificans, Geobacillus thermodenitrificans NG80-2]; the ALDH has no reductive activity on acetate or hexadecanoic acid [Geobacillus thermodenitrificans, Geobacillus thermodenitrificans NG80-2]; octadecanal + NAD+ + H2O -> octadecanoate + NADH + H+ (12% activity compared to formaldehyde) [Geobacillus thermodenitrificans]; octyl aldehyde + NAD+ + H2O -> octanoate + NADH + H+ (72.27% activity compared to formaldehyde) [Geobacillus thermodenitrificans]; phenylacetaldehyde + NAD+ + H2O -> phenylacetate + NADH + H+ (37.86% activity compared to formaldehyde) [Geobacillus thermodenitrificans]; tetradecyl aldehyde + NAD+ + H2O -> tetradecanoate + NADH + H+ (11.71% activity compared to formaldehyde) [Geobacillus thermodenitrificans]
Cofactors: NAD+ (dependent on) [Geobacillus thermodenitrificans]
Metals and ions: Ca2+ (150% activity at 1 mM) [Geobacillus thermodenitrificans]; K+ (118% activity at 1 mM) [Geobacillus thermodenitrificans]; Mg2+ (180% activity at 1 mM) [Geobacillus thermodenitrificans]; Mn2+ (140% activity at 1 mM) [Geobacillus thermodenitrificans]; 1 mM Na+ has no effect on the enzyme activity [Geobacillus thermodenitrificans]
Activators (+): Triton X-100 (2% (v/v) Triton X-100 enhances the enzyme activity by 270%) [Geobacillus thermodenitrificans]
Inhibitors (-): Co2+ (complete inhibition at 1 mM) [Geobacillus thermodenitrificans]; Cu2+ (complete inhibition at 1 mM) [Geobacillus thermodenitrificans]; Fe3+ (complete inhibition at 1 mM) [Geobacillus thermodenitrificans]; EDTA has no effect on ALDH activity [Geobacillus thermodenitrificans]; Ni2+ (complete inhibition at 1 mM) [Geobacillus thermodenitrificans]
KM: 0.0066 mM for acetaldehyde (in 50 mM KH2PO4-K2HPO4 buffer (pH 8.0), at 60°C) [Geobacillus thermodenitrificans]; 0.389 mM for NAD+ (in 50 mM KH2PO4-K2HPO4 buffer (pH 8.0), at 60°C) [Geobacillus thermodenitrificans]
kcat/KM: 0.006 mM-1 s-1 for NAD+ (in 50 mM KH2PO4-K2HPO4 buffer (pH 8.0), at 60°C) [Geobacillus thermodenitrificans]; 0.49 mM-1 s-1 for acetaldehyde (in 50 mM KH2PO4-K2HPO4 buffer (pH 8.0), at 60°C) [Geobacillus thermodenitrificans]
Subunits: homotetramer (4 * 57000, SDS-PAGE) [Geobacillus thermodenitrificans]; homotetramer (4 * 56532, calculated from amino acid sequence) [Geobacillus thermodenitrificans]
Molecular weight: 56532 Da (4 * 56532, calculated from amino acid sequence) [Geobacillus thermodenitrificans]; 57000 Da (4 * 57000, SDS-PAGE) [Geobacillus thermodenitrificans]; 220000 Da (major band, gel filtration) [Geobacillus thermodenitrificans]; 440000 Da (minor band, gel filtration) [Geobacillus thermodenitrificans]
pH optimum: 8 [Geobacillus thermodenitrificans]
pH range: 6-8.8 [Geobacillus thermodenitrificans]
Temperature optimum: 60 °C [Geobacillus thermodenitrificans]
Temperature range: 40-70 °C [Geobacillus thermodenitrificans]
Thermal stability: 40-80 °C (the purified enzyme retains 97%, 85%, 71%, and 56% of the original activity, respectively, after incubation at 40, 50, 60 and 70°C for 60 min. The enzyme is inactivated after incubation at 80°C) [Geobacillus thermodenitrificans]
Cloning: expressed in Escherichia coli BL21(DE3) cells [Geobacillus thermodenitrificans]
Purification: chelating Sepharose column chromatography, gel filtration [Geobacillus thermodenitrificans]
Names used: ALDH [Geobacillus thermodenitrificans]; irreversible NAD+-dependent aldehyde dehydrogenase [Geobacillus thermodenitrificans]

Yao, L.; Fan, P.; Arolfo, M.; Jiang, Z.; Olive, M.F.; Zablocki, J.; Sun, H.L.; Chu, N.; Lee, J.; Kim, H.Y.; Leung, K.; Shryock, J.; Blackburn, B.; Diamond, I. Inhibition of aldehyde dehydrogenase-2 suppresses cocaine seeking by generating THP, a cocaine use-dependent inhibitor of dopamine synthesis (2010), Nat. Med., 16, 1024-1028.
Organisms: Rattus norvegicus
Substrates and products: 3,4-dihydroxyphenylacetaldehyde + NAD+ + H2O -> 3,4-dihydroxyphenylacetate + NADH + H+
Cofactors: NAD+
Function: malfunction (ALDH2 inhibition suppresses cocaine self-administration and seeking behavior and prevents cocaine- or cue-induced reinstatement in a rat model of cocaine relapse-like behavior)
Source tissue: PC-12 cell
Names used: aldehyde dehydrogenase-2; ALDH2

Shin, J.; Kim, S.; An, G. Rice aldehyde dehydrogenase7 is needed for seed maturation and viability (2009), Plant Physiol., 149, 905-915.
Organisms: Oryza sativa
Protein: ALDH (Q9FPK6) (cultivar Dongjin)
Substrates and products: acetaldehyde + NAD+ + H2O -> acetate + NADH + H+; glyceraldehyde + NAD+ + H2O -> glycerate + NADH + H+; malondialdehyde + NAD+ + H2O -> ?
Cofactors: NAD+
Function: malfunction (endosperms from aldh7 null mutants accumulate brown pigments (melanoidin) during desiccation and storage); physiological function (rice ALDH7 is needed for seed maturation and viability. ALDH7 is involved in removing various aldehydes formed by oxidative stress during seed desiccation)
Expression: up-regulated (the ALDH7 transcript level is significantly induced by cold stress (4°C), heat stress (50°C), salt stress (250 mM NaCl), drought stress, and 0.02 mM paraquat treatment, as well as 30 days after pollination)
Source tissue: seedling
Cloning: expressed in Escherichia coli BL21(DE3) cells
Purification: Ni-NTA column chromatography
Names used: aldehyde dehydrogenase7; ALDH7

Kotchoni, S.O.; Jimenez-Lopez, J.C.; Gao, D.; Edwards, V.; Gachomo, E.W.; Margam, V.M.; Seufferheld, M.J. Modeling-dependent protein characterization of the rice aldehyde dehydrogenase (ALDH) superfamily reveals distinct functional and structural features (2010), PLoS ONE, 5, e11516.
Organisms: Oryza sativa
Cofactors: NAD+
Localisation: cytosol
Molecular weight: 54200 Da (isoform ALDH2C4, calculated from amino acid sequence); 66000 Da (isoform ALDH22A1, calculated from amino acid sequence)
Names used: aldehyde dehydrogenase (NAD); ALDH22A1 (isoform); ALDH2C4 (isoform); coniferyl-aldehyde dehydrogenase

Kollock, R.; Rost, K.; Batke, M.; Glatt, H. Effect of pentachlorophenol and 2,6-dichloro-4-nitrophenol on the activity of cDNA-expressed human alcohol and aldehyde dehydrogenases (2009), Toxicol. Lett., 191, 360-364.
Organisms: Homo sapiens
Substrates and products: formaldehyde + NAD+ + H2O -> formate + NADH + H+; propionaldehyde + NAD+ + H2O -> propionate + NADH + H+
Cofactors: NAD+
Inhibitors (-): 2,6-Dichloro-4-nitrophenol (primarily inhibits isoform ALDH2 (non-competitive), but does not affect isoform ALDH3A1); activities of isoforms ALDH2 and ALDH3A1 are unaffected by pentachlorophenol (up to a concentration of 1 mM)
Ki: 0.0074 mM for 2,6-Dichloro-4-nitrophenol (isoform ALDH2, in 0.1 M sodium diphosphate buffer (pH 9.5), at 21-23°C)
Cloning: expressed in Salmonella typhimurium strain TA100
Names used: ALDH2 (isoform); ALDH3A1 (isoform)

Borisova, S.A.; Christman, H.D.; Metcalf, M.E.; Zulkepli, N.A.; Zhang, J.K.; van der Donk, W.A.; Metcalf, W.W. Genetic and biochemical characterization of a pathway for the degradation of 2-aminoethylphosphonate in Sinorhizobium meliloti 1021 (2011), J. Biol. Chem., 286, 22283-22290.
Organisms: Sinorhizobium meliloti
Natural substrates and products: phosphonoacetaldehyde + NAD+ -> ?
Cofactors: NAD+
Metals and ions: Fe2+ (required)
Activators (+): ascorbate (required)
KM: 0.5 mM for phosphonoacetaldehyde (at pH 7.5 and 30°C); 1 mM for NAD+ (at pH 7.5 and 30°C)
Subunits: x * 55076, His-tagged enzyme, calculated from amino acid sequence; x * 55100, His-tagged enzyme, SDS-PAGE
Molecular weight: 55076 Da (x * 55076, His-tagged enzyme, calculated from amino acid sequence); 55100 Da (x * 55100, His-tagged enzyme, SDS-PAGE)
Cloning: expressed in Escherichia coli BL21(DE3) cells
Purification: Ni-NTA resin column chromatography, and gel filtration
Names used: phnY; phosphonoacetaldehyde dehydrogenase; PnAA dehydrogenase

Liu, T.; Hao, L.; Wang, R.; Liu, B. Molecular characterization of a thermostable aldehyde dehydrogenase (ALDH) from the hyperthermophilic archaeon Sulfolobus tokodaii strain 7 (2013), Extremophiles, 17, 181-190.
Organisms: Sulfurisphaera tokodaii, Sulfurisphaera tokodaii 7
Substrates and products: 1,3-dihydroxyacetone + NAD+ + H2O -> ? + NADH + H+ (53.93% activity compared to acetaldehyde) [Sulfurisphaera tokodaii]; 3-nitrobenzaldehyde + NAD+ + H2O -> 3-nitrobenzoate + NADH + H+ (32.98% activity compared to acetaldehyde) [Sulfurisphaera tokodaii]; acetaldehyde + NAD+ + H2O -> acetate + NADH + H+ (100% activity with acetaldehyde and NAD+) [Sulfurisphaera tokodaii, Sulfurisphaera tokodaii 7]; acetaldehyde + NADP+ + H2O -> acetate + NADPH + H+ (low activity with NADP+) [Sulfurisphaera tokodaii]; benzaldehyde + NAD+ + H2O -> benzoate + NADH + H+ (35.5% activity compared to acetaldehyde) [Sulfurisphaera tokodaii, Sulfurisphaera tokodaii 7]; butyraldehyde + NAD+ + H2O -> butyrate + NADH + H+ (48.15% activity compared to acetaldehyde) [Sulfurisphaera tokodaii, Sulfurisphaera tokodaii 7]; chloral + NAD+ + H2O -> trichloroacetate + NADH + H+ (2.67% activity compared to acetaldehyde) [Sulfurisphaera tokodaii]; D-glyceraldehyde + NAD+ + H2O -> D-glycerate + NADH + H+ (50.25% activity compared to acetaldehyde) [Sulfurisphaera tokodaii]; DL-glyceraldehyde + NAD+ + H2O -> DL-glycerate + NADH + H+ (77.27% activity compared to acetaldehyde) [Sulfurisphaera tokodaii]; DL-glyceraldehyde + NAD+ + H2O -> DL-glycerate + NADH + H+ (low activity with NADP+) [Sulfurisphaera tokodaii]; DL-glyceraldehyde 3-phosphate + NAD+ + H2O -> DL-glycerate 3-phosphate + NADH + H+ (52.7% activity compared to acetaldehyde) [Sulfurisphaera tokodaii]; formaldehyde + NAD+ + H2O -> formate + NADH + H+ (7.77% activity compared to acetaldehyde) [Sulfurisphaera tokodaii]; glycolaldehyde + NAD+ + H2O -> glycolate + NADH + H+ (75.43% activity compared to acetaldehyde) [Sulfurisphaera tokodaii]; no activity with methanol, ethanol and isopropanol [Sulfurisphaera tokodaii, Sulfurisphaera tokodaii 7]; phenylacetaldehyde + NAD+ + H2O -> phenylacetate + NADH + H+ (4.21% activity compared to acetaldehyde) [Sulfurisphaera tokodaii]; propionaldehyde + NAD+ + H2O -> propionate + NADH + H+ (56.22% activity compared to acetaldehyde) [Sulfurisphaera tokodaii, Sulfurisphaera tokodaii 7]
Cofactors: NAD+ (the enzyme can utilize both NAD+ and NADP+ as cofactors and shows a preference toward NAD+) [Sulfurisphaera tokodaii]; NADP+ (the enzyme can utilize both NAD+ and NADP+ as cofactors and shows a preference toward NAD+) [Sulfurisphaera tokodaii]
Metals and ions: K+ (130% activity at 20 mM) [Sulfurisphaera tokodaii]; Li+ (119% activity at 20 mM) [Sulfurisphaera tokodaii]; the enzyme is not influenced by 20 mM Mg2, Cu2+, Ca2+, Ba2+, Ni2+, Co2+, and Sr2+ [Sulfurisphaera tokodaii]; Na+ (122% activity at 20 mM) [Sulfurisphaera tokodaii]; NH4+ (131% activity at 20 mM) [Sulfurisphaera tokodaii]
Activators (+): 2-mercaptoethanol (about 140% activity at 5 mM) [Sulfurisphaera tokodaii]; dithiothreitol (about 150% activity at 5 mM) [Sulfurisphaera tokodaii]
Inhibitors (-): H2O2 [Sulfurisphaera tokodaii]; nitroglycerin (more than half of the original activity retained in the presence of 5.5 mM and approximate 80% of the activity is lost by the addition of 11 mM nitroglycerin) [Sulfurisphaera tokodaii]
KM: 0.82 mM for NAD+ (with Dl-glyceraldehyde as cosubstrate, in 50 mM Tris/HCl, at pH 8.0 and 80°C) [Sulfurisphaera tokodaii]; 0.84 mM for NAD+ (with acetaldehyde as cosubstrate, in 50 mM Tris/HCl, at pH 8.0 and 80°C) [Sulfurisphaera tokodaii]; 3.81 mM for NADP+ (with acetaldehyde as cosubstrate, in 50 mM Tris/HCl, at pH 8.0 and 80°C) [Sulfurisphaera tokodaii]; 6.12 mM for DL-glyceraldehyde 3-phosphate (in 50 mM Tris/HCl, at pH 8.0 and 80°C) [Sulfurisphaera tokodaii]; 6.38 mM for acetaldehyde (in 50 mM Tris/HCl, at pH 8.0 and 80°C) [Sulfurisphaera tokodaii]; 8.47 mM for NADP+ (with Dl-glyceraldehyde as cosubstrate, in 50 mM Tris/HCl, at pH 8.0 and 80°C) [Sulfurisphaera tokodaii]; 8.51 mM for DL-glyceraldehyde (in 50 mM Tris/HCl, at pH 8.0 and 80°C) [Sulfurisphaera tokodaii]
kcat: 0.6 s-1 for NAD+ (with DL-glyceraldehyde as cosubstrate, in 50 mM Tris/HCl, at pH 8.0 and 80°C) [Sulfurisphaera tokodaii]; 0.83 s-1 for DL-glyceraldehyde 3-phosphate (in 50 mM Tris/HCl, at pH 8.0 and 80°C) [Sulfurisphaera tokodaii]; 0.92 s-1 for DL-glyceraldehyde (in 50 mM Tris/HCl, at pH 8.0 and 80°C) [Sulfurisphaera tokodaii]; 1.14 s-1 for acetaldehyde (in 50 mM Tris/HCl, at pH 8.0 and 80°C) [Sulfurisphaera tokodaii]; 1.63 s-1 for NADP+ (with DL-glyceraldehyde as cosubstrate, in 50 mM Tris/HCl, at pH 8.0 and 80°C) [Sulfurisphaera tokodaii]; 2.05 s-1 for NAD+ (with acetaldehyde as cosubstrate, in 50 mM Tris/HCl, at pH 8.0 and 80°C) [Sulfurisphaera tokodaii]; 3.71 s-1 for NADP+ (with acetaldehyde as cosubstrate, in 50 mM Tris/HCl, at pH 8.0 and 80°C) [Sulfurisphaera tokodaii]
kcat/KM: 0.11 mM-1 s-1 for DL-glyceraldehyde (in 50 mM Tris/HCl, at pH 8.0 and 80°C) [Sulfurisphaera tokodaii]; 0.14 mM-1 s-1 for DL-glyceraldehyde 3-phosphate (in 50 mM Tris/HCl, at pH 8.0 and 80°C) [Sulfurisphaera tokodaii]; 0.18 mM-1 s-1 for acetaldehyde (in 50 mM Tris/HCl, at pH 8.0 and 80°C) [Sulfurisphaera tokodaii]; 0.19 mM-1 s-1 for NADP+ (with DL-glyceraldehyde as cosubstrate, in 50 mM Tris/HCl, at pH 8.0 and 80°C) [Sulfurisphaera tokodaii]; 0.73 mM-1 s-1 for NAD+ (with DL-glyceraldehyde as cosubstrate, in 50 mM Tris/HCl, at pH 8.0 and 80°C) [Sulfurisphaera tokodaii]; 0.98 mM-1 s-1 for NADP+ (with acetaldehyde as cosubstrate, in 50 mM Tris/HCl, at pH 8.0 and 80°C) [Sulfurisphaera tokodaii]; 2.45 mM-1 s-1 for NAD+ (with acetaldehyde as cosubstrate, in 50 mM Tris/HCl, at pH 8.0 and 80°C) [Sulfurisphaera tokodaii]
Variants: C274A (the mutation leads to a drastic loss of the activity) [Sulfurisphaera tokodaii]; C274S (the mutation leads to a drastic loss of the activity) [Sulfurisphaera tokodaii]; E240A (the mutation leads to a drastic loss of the activity) [Sulfurisphaera tokodaii]; E240S (the mutation leads to a drastic loss of the activity) [Sulfurisphaera tokodaii]; E370Q (the mutation results in decreased activity (higher Km and lower kcat values toward NAD+ and acetaldehyde than the wild type enzyme)) [Sulfurisphaera tokodaii]; I168A (the mutation results in no obvious change of kinetics properties toward acetaldehyde and a comparable increase of affinity toward NAD+) [Sulfurisphaera tokodaii]; K165Q (the mutation results in decreased activity (higher Km and lower kcat values toward NAD+ and acetaldehyde than the wild type enzyme)) [Sulfurisphaera tokodaii]; N142A (the mutation results in decreased activity (higher Km and lower kcat values toward NAD+ and acetaldehyde than the wild type enzyme)) [Sulfurisphaera tokodaii]
Subunits: homotetramer (4 * 50000, SDS-PAGE) [Sulfurisphaera tokodaii]; homotetramer (4 * 51300, calculated from amino acid sequence) [Sulfurisphaera tokodaii]
Molecular weight: 50000 Da (4 * 50000, SDS-PAGE) [Sulfurisphaera tokodaii]; 51300 Da (4 * 51300, calculated from amino acid sequence) [Sulfurisphaera tokodaii]; 200000 Da (gel filtration) [Sulfurisphaera tokodaii]
pH optimum: 8 [Sulfurisphaera tokodaii]
pH range: 6-9 (about 60% activity at pH 6.0, about 70% activity at pH 7.0, 100% activity pH 8.0, about 85% activity at pH 9.0) [Sulfurisphaera tokodaii]
Temperature optimum: 80 °C [Sulfurisphaera tokodaii]
Temperature range: 70-90 °C (about 50% activity at 70°C, 100% activity at 80°C, about 80% activity at 90°C) [Sulfurisphaera tokodaii]
Thermal stability: 70-90 °C (the enzyme shows no obvious loss of activity after heat-treatment at 70°C for 12 h, and more than 60% of the original activity remains after treatment at 80°C for 12 h. The half-life at 90°C is 4 h) [Sulfurisphaera tokodaii]
Organic solvents: dithiothreitol (the enzyme is stable in dithiothreitol (90% of the original activity remaining)) [Sulfurisphaera tokodaii]; Ethanol (the enzyme is stable in ethanol (90% of the original activity remaining)) [Sulfurisphaera tokodaii]; isopropanol (the enzyme is stable in isopropanol (90% of the original activity remaining)) [Sulfurisphaera tokodaii]; Methanol (the enzyme is stable in methanol (90% of the original activity remaining)) [Sulfurisphaera tokodaii]; phenylmethylsulfonyl fluoride (the enzyme is stable in phenylmethylsulfonyl fluoride (90% of the original activity remaining)) [Sulfurisphaera tokodaii]; SDS (the enzyme is stable in SDS (90% of the original activity remaining)) [Sulfurisphaera tokodaii]
Cloning: expressed in Escherichia coli BL21-CodonPlus (DE3)-RIL cells [Sulfurisphaera tokodaii]
Purification: Ni-NTA affinity column chromatography [Sulfurisphaera tokodaii]
Names used: ALDH [Sulfurisphaera tokodaii]